GALR3: pathway-derived functional interactions
Reactome functional interaction network. Organism: Homo sapiens.

- GALR3 is functionally linked, without direction, to [same complex, shared input] GAL, GNAI1, GNAI2, GNAI3, GNAT3, GNB1, GNG2.
- GALR3 is inhibited by (-) [inhibition] GPSM1, GPSM3.